Target: TCIRG1
Organism: Homo sapiens
Identifier: Q13488
Protein name: V-type proton ATPase 116 kDa subunit a 3

Regulation collected from pathway and interaction resources:
1. MYC (Myc proto-oncogene protein) inhibits TCIRG1 [SPIKE; PMID 17093053]
2. FOSB+JUN complex induces transcription of TCIRG1 [ExTRI, NTNU.Curated; PMID 17419679]
3. FOSB+JUNB complex induces transcription of TCIRG1 [ExTRI, NTNU.Curated; PMID 17419679]
4. FOSB+JUND complex induces transcription of TCIRG1 [ExTRI, NTNU.Curated; PMID 17419679]
5. FOSL1+JUN complex induces transcription of TCIRG1 [ExTRI, NTNU.Curated; PMID 17419679]
6. FOSL1+JUNB complex induces transcription of TCIRG1 [ExTRI, NTNU.Curated; PMID 17419679]
7. FOSL1+JUND complex induces transcription of TCIRG1 [ExTRI, NTNU.Curated; PMID 17419679]
8. FOSL2 (Fos-related antigen 2) induces transcription of TCIRG1 [ExTRI, NTNU.Curated; PMID 17419679]
9. FOSL2+JUN complex induces transcription of TCIRG1 [ExTRI, NTNU.Curated; PMID 17419679]
10. FOSL2+JUNB complex induces transcription of TCIRG1 [ExTRI, NTNU.Curated; PMID 17419679]
11. FOSL2+JUND complex induces transcription of TCIRG1 [ExTRI, NTNU.Curated; PMID 17419679]
12. FOS+JUN complex induces transcription of TCIRG1 [ExTRI, NTNU.Curated; PMID 17419679]
13. FOS+JUNB complex induces transcription of TCIRG1 [ExTRI, NTNU.Curated; PMID 17419679]
14. FOS+JUND complex induces transcription of TCIRG1 [ExTRI, NTNU.Curated; PMID 17419679]
15. JUN complex induces transcription of TCIRG1 [ExTRI, NTNU.Curated; PMID 17419679]
16. JUN (Transcription factor Jun) induces transcription of TCIRG1 [NTNU.Curated, RegNetwork, TRED, DoRothEA confidence D; PMID 17419679]
17. JUNB complex induces transcription of TCIRG1 [ExTRI, NTNU.Curated; PMID 17419679]
18. JUNB+JUND complex induces transcription of TCIRG1 [ExTRI, NTNU.Curated; PMID 17419679]
19. JUND (Transcription factor JunD) induces transcription of TCIRG1 [ExTRI, NTNU.Curated; PMID 17419679]
20. JUND complex induces transcription of TCIRG1 [ExTRI, NTNU.Curated; PMID 17419679]
21. JUN+JUNB complex induces transcription of TCIRG1 [ExTRI, NTNU.Curated; PMID 17419679]
22. JUN+JUND complex induces transcription of TCIRG1 [ExTRI, NTNU.Curated; PMID 17419679]
23. MYC (Myc proto-oncogene protein) induces transcription of TCIRG1 [DoRothEA-A, HTRI, HTRIdb, RegNetwork, TRED, DoRothEA confidence A; PMID 12695333]

Intercellular roles and location: cell surface, intracellular, receptor, transmembrane